Organism: Mus musculus

Ligands in cell-cell communication lists:
- Tnfrsf18 (Tumor necrosis factor receptor superfamily member 18): listed by Baccin 2020, OmniPath ligrecextra; most lists have ligand and receptor the other way round; membrane ligand; curators' verdict: not expressed; PMID 10037686, 18040044, 18378892, 33654081, 10074428, 35256819

Receptor: Tnfsf18
Protein name: Tumor necrosis factor ligand superfamily member 18